MNXR152771: O-Acetylhomoserine succinate-lyase (adding cysteine), cytosol

Reaction: acetate (MNXM26) + L-selenocystathionine (MNXM731932) = L-selenocysteine (MNXM732923) + O Acetyl L homoserine (MNXM739518)
Not balanced or not checked.
Compounds:
- acetate (MNXM26; chebi:30089), C2H3O2, charge -1, SMILES CC(=O)[O-]
- L-selenocystathionine (MNXM731932; chebi:62226), C7H14N2O4Se, charge 0, SMILES [NH3+][C@@H](CC[Se]C[C@H]([NH3+])C(=O)[O-])C(=O)[O-]
- L-selenocysteine (MNXM732923; chebi:57843), C3H7NO2Se, charge 0, SMILES [NH3+][C@@H](C[SeH])C(=O)[O-]
- O Acetyl L homoserine (MNXM739518; biggM:achms)
EC numbers: 2.5.1.48 (cystathionine gamma-synthase)

The same reaction in each source database:
- BiGG ACHMSSELCYSL (O-Acetylhomoserine succinate-lyase (adding cysteine), cytosol): Acetate + Selenocystathionine = O Acetyl L homoserine C6H11NO4 + Selenocysteine
- BiGG ACHMSSELCYSL_m (O-Acetylhomoserine succinate-lyase (adding cysteine), mitochondria): Acetate + H+ + Selenocystathionine = Selenocysteine + O Acetyl L homoserine C6H11NO4
- BiGG ACHMSSELCYSLh (O-Acetylhomoserine succinate-lyase (adding cysteine), chloroplast): Acetate + Selenocystathionine = O Acetyl L homoserine C6H11NO4 + Selenocysteine
